ZNF746
Organism: Homo sapiens
Identifier: Q6NUN9
Protein name: Zinc finger protein 746

Regulation collected from pathway and interaction resources:
1. PINK1 (Serine/threonine-protein kinase PINK1, mitochondrial) activates (majority of sources) or inhibits ZNF746 [PhosphoSite, REACH, SIGNOR, Sparser; PMID 28122242, 32169097]
2. PRKN (E3 ubiquitin-protein ligase parkin) inhibits ZNF746 [SIGNOR; PMID 21376232, 28122242]
3. ABL1 (Tyrosine-protein kinase ABL1) activates ZNF746 [SIGNOR; PMID 34581802]
4. Signalling regulators without a cited paper, each activates ZNF746: MARK2 [Wang]
5. Transcription factors without a cited paper, each regulates transcription of ZNF746: STAT1 [KEGG, PAZAR, DoRothEA confidence A]
6. Phosphorylation at Tyr137 by ABL1 [PhosphoSite, SIGNOR; PMID 34581802]
7. Phosphorylation at Ser322 by PINK1 [PhosphoSite, SIGNOR, Sparser; PMID 32169097, 28122242]
8. Phosphorylation at Ser613 by PINK1 [PhosphoSite, REACH, SIGNOR, Sparser; PMID 28122242, 32169097]

Intercellular roles and location: intracellular